TRL1 (SGD:S000003623)
Organism: Saccharomyces cerevisiae S288C
Type: Gene Ontology causal activity model

Annotated activities:
- TRL1 has 2',3'-cyclic-nucleotide 3'-phosphodiesterase activity [PMID 6297798]
- TRL1 has GTP-dependent polyribonucleotide 5'-hydroxyl-kinase activity [PMID 8428918]
- TRL1 has RNA ligase (ATP) activity [PMID 3277966]
- TRL1 acts in positive regulation of translation in response to stress [PMID 20844078]
- TRL1 acts in tRNA splicing, via endonucleolytic cleavage and ligation [PMID 1537841]
- TRL1 acts in IRE1-mediated unfolded protein response [PMID 8898194]
- TRL1 acts in regulation of nuclear-transcribed mRNA catabolic process, nonsense-mediated decay [PMID 30874502]
Other statements:
- RNA ligase (ATP) activity
- TRL1 (located in cytoplasm) [PMID 20844078]
- TRL1 (located in nuclear inner membrane) [PMID 3312232]